clrn1 (ZFIN:ZDB-GENE-040718-420)
GO-CAM causal activity model. Organism: Danio rerio.

Annotated activities:
- clrn1 has no recorded molecular function [GO_REF:0000015]
- clrn1 acts causally upstream of or within synapse organization [PMID 25365995]
- clrn1 acts causally upstream of or within equilibrioception [PMID 26180195]
- clrn1 acts causally upstream of or within sensory perception of sound [PMID 26180195]
- clrn1 acts causally upstream of or within auditory receptor cell stereocilium organization [PMID 31097578]
- clrn1 acts causally upstream of or within cilium assembly [PMID 25365995]
- clrn1 acts causally upstream of or within protein localization to synapse [PMID 25365995]
- clrn1 acts causally upstream of or within intracellular protein localization [PMID 25365995]
- clrn1 acts causally upstream of or within synaptic vesicle recycling via endosome [PMID 25365995]
Other statements:
- clrn1 (located in ciliary transition zone) [PMID 25365995]
- clrn1 (located in stereocilium bundle) [PMID 26180195]